Organism: Homo sapiens
Source: CORUM
Cell line: skeletal muscle cells
Purification: coimmunoprecipitation
Reference: PMID 17038425

Subunits (3):
- PRKAA1 (protein kinase AMP-activated catalytic subunit alpha 1): 5'-AMP-activated protein kinase catalytic subunit alpha-1
- PRKAB2 (protein kinase AMP-activated non-catalytic subunit beta 2): 5'-AMP-activated protein kinase subunit beta-2
- PRKAG1 (protein kinase AMP-activated non-catalytic subunit gamma 1): 5'-AMP-activated protein kinase subunit gamma-1

Complex: PRKAA1-PRKAB2-PRKAG1 complex
Synonyms: AMPK alpha1-beta2-gamma1 complex, skeletal muscle
Functions: AMP-activated protein kinase activity
